Candidate Homo sapiens genes, from OCR of the figure and alias matching: IGF1, PTEN, FOXO1, RUNX2

Caption: Molecular model of Foxo1 and IGF1/insulin regulation of osteocalcin expression. In osteoblasts, in the absence of IGF1/insulin signaling, Foxo1 binds to Runx2 and inhibits Runx2 DNA binding to the OSE2 sites of the Bglap2 promoter, resulting in a reduction of osteocalcin (Ocn) expression. In the presence of IGF1/insulin signaling, Foxo1 is phosphorylated via the PI3K/AKT pathway and translocated from the nucleus to the cytoplasm where it binds to the 14-3-3 protein, thus eliminating the inhibition of Runx2. Runx2 serves as a transcriptional activator that binds to the Bglap2 promoter and increases osteocalcin expression, which favors glucose metabolism.
Paper: Foxo1 Mediates Insulin-like Growth Factor 1 (IGF1)/Insulin Regulation of Osteocalcin Expression by Antagonizing Runx2 in Osteoblasts. Shengyong Yang, et al. J Biol Chem. 2011 May 27;286(21):19149-19158. PMC3099728, F8
Pathway figure: Molecular model of Foxo1 and IGF1/insulin regulation of osteocalcin expression
